Malonamoyl-CoA (cpd04029) in ModelSEED biochemistry

formula C24H35N8O18P3S, charge -4, mass 849.0; SMILES CC(C)(COP(=O)([O-])OP(=O)([O-])OC[C@H]1O[C@@H](n2cnc3c(N)ncnc32)[C@H](O)[C@@H]1OP(=O)([O-])[O-])[C@@H](O)C(=O)NCCC(=O)NCCSC(=O)CC(N)=O; InChIKey KRWKKOAUSKOTIG-DVVLENMVSA-J

Synonyms: 3-amino-3-oxopropanoyl-CoA

KEGG C06625; MetaCyc CPD-17870

Formed in:
- CoA + 2-Oxosuccinamate => CO2 + H+ + Malonamoyl-CoA (rxn03757)
- H2O + ATP + L-Glutamine + Malonyl-CoA <=> PPi + AMP + L-Glutamate + H+ + Malonamoyl-CoA (rxn16057, EC 6.3.5.-, 6.3.5.M2)
- ATP + CoA + 3-amino-3-oxopropanoate <=> PPi + AMP + Malonamoyl-CoA (rxn46778)
Consumed in:
- 8 Malonyl-CoA + Malonamoyl-CoA + Activated methyl group <=> 4 H2O + 9 CoA + 8 CO2 + 6-Methylpretetramide (rxn06919)
- 8 Malonyl-CoA + Malonamoyl-CoA <=> 8 CoA + 8 CO2 + 18-Carbamoyl-3,5,7,9,11,13,15,17-octaoxo-octadecanoyl-[acp] (rxn07131, EC 2.3.1.-)
- 8 Malonyl-CoA + Malonamoyl-CoA + ACP <=> 9 CoA + 8 CO2 + 18-Carbamoyl-3,5,7,9,11,13,15,17-octaoxo-octadecanoyl-[acp] (rxn39741)
- 7 H+ + 8 Malonyl-CoA + Malonamoyl-CoA + ACP <=> 2 H2O + 9 CoA + 8 CO2 + CPD-17877 (rxn42032)
- Malonamoyl-CoA + ACP <=> CoA (rxn46897, EC 2.3.1.M29)